# Targets of MED2 (part 3 of 3)

Organism: Saccharomyces cerevisiae S288C
Source: Saccharomyces Genome Database

- MMR1 (YLR190W), Mmr1p: chromatin immunoprecipitation-chip, cellular response to heat
- HMX1 (YLR205C), Hmx1p: chromatin immunoprecipitation-chip, cellular response to heat
- SEC13 (YLR208W), GTPase-activating protein SEC13: chromatin immunoprecipitation-chip, cellular response to heat
- PNP1 (YLR209C), purine-nucleoside phosphorylase: chromatin immunoprecipitation-chip, cellular response to heat
- CLB4 (YLR210W), B-type cyclin CLB4: chromatin immunoprecipitation-chip, cellular response to heat
- COA4 (YLR218C), Coa4p: chromatin immunoprecipitation-chip, cellular response to heat
- MSC3 (YLR219W), Msc3p: chromatin immunoprecipitation-chip, cellular response to heat
- UTP13 (YLR222C), U3 snoRNA-associated protein UTP13: chromatin immunoprecipitation-chip, cellular response to heat
- THI7 (YLR237W), thiamine transporter THI7: chromatin immunoprecipitation-chip, cellular response to heat
- LIP2 (YLR239C), lipoyl(octanoyl) transferase LIP2: chromatin immunoprecipitation-chip, cellular response to heat
- ARV1 (YLR242C), sterol homeostasis protein ARV1: chromatin immunoprecipitation-chip, cellular response to heat
- MAP1 (YLR244C), methionine aminopeptidase MAP1: chromatin immunoprecipitation-chip, cellular response to heat
- CDD1 (YLR245C), cytidine deaminase: chromatin immunoprecipitation-chip, cellular response to heat
- ERF2 (YLR246W), palmitoyltransferase ERF2: chromatin immunoprecipitation-chip, cellular response to heat
- IRC20 (YLR247C), E3 ubiquitin-protein ligase IRC20: chromatin immunoprecipitation-chip, cellular response to heat
- MCP2 (YLR253W), Cqd2p: chromatin immunoprecipitation-chip, cellular response to heat
- GSY2 (YLR258W), glycogen (starch) synthase GSY2: chromatin immunoprecipitation-chip, cellular response to heat
- HSP60 (YLR259C), chaperone ATPase HSP60: chromatin immunoprecipitation-chip, cellular response to heat
- LCB5 (YLR260W), sphinganine kinase LCB5: chromatin immunoprecipitation-chip, cellular response to heat
- PDR8 (YLR266C), Pdr8p: chromatin immunoprecipitation-chip, cellular response to heat
- BOP2 (YLR267W), Bop2p: chromatin immunoprecipitation-chip, cellular response to heat
- CMG1 (YLR271W), Cmg1p: chromatin immunoprecipitation-chip, cellular response to heat
- YHC1 (YLR298C), Yhc1p: chromatin immunoprecipitation-chip, cellular response to heat
- CDA2 (YLR308W), chitin deacetylase CDA2: chromatin immunoprecipitation-chip, cellular response to heat
- IMH1 (YLR309C), Imh1p: chromatin immunoprecipitation-chip, cellular response to heat
- ATG39 (YLR312C), Atg39p: chromatin immunoprecipitation-chip, cellular response to heat
- SPH1 (YLR312C-B), Sph1p: chromatin immunoprecipitation-chip, cellular response to heat
- NKP2 (YLR315W), Nkp2p: chromatin immunoprecipitation-chip, cellular response to heat
- MMS22 (YLR320W), Mms22p: chromatin immunoprecipitation-chip, cellular response to heat
- CWC24 (YLR323C), U2-type spliceosomal complex subunit CWC24: chromatin immunoprecipitation-chip, cellular response to heat
- PEX30 (YLR324W), peroxisome biogenesis protein: chromatin immunoprecipitation-chip, cellular response to heat
- RPL38 (YLR325C), 60S ribosomal protein eL38 RPL38: chromatin immunoprecipitation-chip, cellular response to heat
- TMA10 (YLR327C), Tma10p: chromatin immunoprecipitation-chip, cellular response to heat
- RPL26A (YLR344W), 60S ribosomal protein uL24 RPL26A: chromatin immunoprecipitation-chip, cellular response to heat
- CIS1 (YLR346C), Cis1p: chromatin immunoprecipitation-chip, cellular response to heat
- DIC1 (YLR348C), Dic1p: chromatin immunoprecipitation-chip, cellular response to heat
- VID22 (YLR373C), Vid22p: chromatin immunoprecipitation-chip, cellular response to heat
- SEC61 (YLR378C), translocon subunit SEC61: chromatin immunoprecipitation-chip, cellular response to heat
- SWC7 (YLR385C), Swc7p: chromatin immunoprecipitation-chip, cellular response to heat
- VAC14 (YLR386W), Vac14p: chromatin immunoprecipitation-chip, cellular response to heat
- REH1 (YLR387C), Reh1p: chromatin immunoprecipitation-chip, cellular response to heat
- STE23 (YLR389C), metalloendopeptidase: chromatin immunoprecipitation-chip, cellular response to heat
- ECM19 (YLR390W), Ecm19p: chromatin immunoprecipitation-chip, cellular response to heat
- DUS3 (YLR401C), tRNA dihydrouridine synthase DUS3: chromatin immunoprecipitation-chip, cellular response to heat
- RPL31B (YLR406C), 60S ribosomal protein eL31 RPL31B: chromatin immunoprecipitation-chip, cellular response to heat
- YLR415C, uncharacterized protein: chromatin immunoprecipitation-chip, cellular response to heat
- VPS36 (YLR417W), ESCRT-II subunit protein VPS36: chromatin immunoprecipitation-chip, cellular response to heat
- URA4 (YLR420W), dihydroorotase: chromatin immunoprecipitation-chip, cellular response to heat
- DIF1 (YLR437C), Dif1p: chromatin immunoprecipitation-chip, cellular response to heat
- CAR2 (YLR438W), ornithine-oxo-acid transaminase: chromatin immunoprecipitation-chip, cellular response to heat
- RPL6B (YLR448W), 60S ribosomal protein eL6 RPL6B: chromatin immunoprecipitation-chip, cellular response to heat
- YLR460C, uncharacterized protein: chromatin immunoprecipitation-chip, cellular response to heat
- YLR466C-B: chromatin immunoprecipitation-chip, cellular response to heat
- MIN4 (YML007C-A), Min4p: chromatin immunoprecipitation-chip, cellular response to heat
- YAP1 (YML007W), DNA-binding transcription factor YAP1: chromatin immunoprecipitation-chip, cellular response to heat
- ERG6 (YML008C), sterol 24-C-methyltransferase: chromatin immunoprecipitation-chip, cellular response to heat
- ERV25 (YML012W), Erv25p: chromatin immunoprecipitation-chip, cellular response to heat
- TRM9 (YML014W), tRNA (carboxymethyluridine(34)-5-O)-methyltransferase: chromatin immunoprecipitation-chip, cellular response to heat
- APT1 (YML022W), adenine phosphoribosyltransferase APT1: chromatin immunoprecipitation-chip, cellular response to heat
- YOX1 (YML027W), Yox1p: chromatin immunoprecipitation-chip, cellular response to heat
- NDC1 (YML031W), Ndc1p: chromatin immunoprecipitation-chip, cellular response to heat
- RAD52 (YML032C), recombinase RAD52: chromatin immunoprecipitation-chip, cellular response to heat
- VPS71 (YML041C), Vps71p: chromatin immunoprecipitation-chip, cellular response to heat
- OGG1 (YML060W), 8-oxoguanine glycosylase OGG1: chromatin immunoprecipitation-chip, cellular response to heat
- RPS1B (YML063W), 40S ribosomal protein eS1 RPS1B: chromatin immunoprecipitation-chip, cellular response to heat
- RPL6A (YML073C), 60S ribosomal protein eL6 RPL6A: chromatin immunoprecipitation-chip, cellular response to heat
- YML082W, putative cystathionine gamma-synthase: chromatin immunoprecipitation-chip, cellular response to heat
- RAD10 (YML095C), DNA repair protein RAD10: chromatin immunoprecipitation-chip, cellular response to heat
- TAF13 (YML098W), Taf13p: chromatin immunoprecipitation-chip, cellular response to heat
- ARG81 (YML099C), Arg81p: chromatin immunoprecipitation-chip, cellular response to heat
- TSL1 (YML100W), trehalose 6-phosphate synthase/phosphatase complex subunit: chromatin immunoprecipitation-chip, cellular response to heat
- YML100W-A, uncharacterized protein: chromatin immunoprecipitation-chip, cellular response to heat
- CUE4 (YML101C), Cue4p: chromatin immunoprecipitation-chip, cellular response to heat
- PHO84 (YML123C), phosphate transporter PHO84: chromatin immunoprecipitation-chip, cellular response to heat
- TUB3 (YML124C), alpha-tubulin TUB3: chromatin immunoprecipitation-chip, cellular response to heat
- PGA3 (YML125C), cytochrome-b5 reductase: chromatin immunoprecipitation-chip, cellular response to heat
- RSC9 (YML127W), Rsc9p: chromatin immunoprecipitation-chip, cellular response to heat
- COX14 (YML129C), Cox14p: chromatin immunoprecipitation-chip, cellular response to heat
- YMR001C-A, uncharacterized protein: chromatin immunoprecipitation-chip, cellular response to heat
- MIX17 (YMR002W), Mix17p: chromatin immunoprecipitation-chip, cellular response to heat
- PEX12 (YMR026C), ubiquitin-protein ligase peroxin 12: chromatin immunoprecipitation-chip, cellular response to heat
- FAR8 (YMR029C), Far8p: chromatin immunoprecipitation-chip, cellular response to heat
- EIS1 (YMR031C), Eis1p: chromatin immunoprecipitation-chip, cellular response to heat
- HOF1 (YMR032W), formin-binding protein HOF1: chromatin immunoprecipitation-chip, cellular response to heat
- AAC1 (YMR056C), ADP/ATP carrier protein AAC1: chromatin immunoprecipitation-chip, cellular response to heat
- ARG7 (YMR062C), glutamate N-acetyltransferase: chromatin immunoprecipitation-chip, cellular response to heat
- SDD2 (YMR074C), Sdd2p: chromatin immunoprecipitation-chip, cellular response to heat
- ADH3 (YMR083W), alcohol dehydrogenase ADH3: chromatin immunoprecipitation-chip, cellular response to heat
- SEG1 (YMR086W), Seg1p: chromatin immunoprecipitation-chip, cellular response to heat
- SNO1 (YMR095C), putative pyridoxal 5'-phosphate synthase: chromatin immunoprecipitation-chip, cellular response to heat
- YMR099C, glucose-6-phosphate 1-epimerase: chromatin immunoprecipitation-chip, cellular response to heat
- SPG4 (YMR107W), Spg4p: chromatin immunoprecipitation-chip, cellular response to heat
- YMR114C, putative peptide hydrolase: chromatin immunoprecipitation-chip, cellular response to heat
- MGR3 (YMR115W), Mgr3p: chromatin immunoprecipitation-chip, cellular response to heat
- ADE17 (YMR120C), bifunctional phosphoribosylaminoimidazolecarboxamide formyltransferase/IMP cyclohydrolase ADE17: chromatin immunoprecipitation-chip, cellular response to heat
- RPL15B (YMR121C), 60S ribosomal protein eL15 RPL15B: chromatin immunoprecipitation-chip, cellular response to heat
- NCW1 (YMR122W-A), Ncw1p: chromatin immunoprecipitation-chip, cellular response to heat
- GID8 (YMR135C), glucose-induced degradation complex subunit GID8: chromatin immunoprecipitation-chip, cellular response to heat
- PSO2 (YMR137C), DNA cross-link repair protein PSO2: chromatin immunoprecipitation-chip, cellular response to heat
- CIN4 (YMR138W), Arf family GTPase CIN4: chromatin immunoprecipitation-chip, cellular response to heat
- ATG16 (YMR159C), Atg16p: chromatin immunoprecipitation-chip, cellular response to heat
- CVM1 (YMR160W), Cvm1p: chromatin immunoprecipitation-chip, cellular response to heat
- HLJ1 (YMR161W), type I HSP40 co-chaperone HLJ1: chromatin immunoprecipitation-chip, cellular response to heat
- ALD3 (YMR169C), aldehyde dehydrogenase (NAD(+)) ALD3: chromatin immunoprecipitation-chip, cellular response to heat
- ADD37 (YMR184W), Add37p: chromatin immunoprecipitation-chip, cellular response to heat
- MRPS17 (YMR188C), mitochondrial 37S ribosomal protein uS17m MRPS17: chromatin immunoprecipitation-chip, cellular response to heat
- SGS1 (YMR190C), ATP-dependent DNA helicase SGS1: chromatin immunoprecipitation-chip, cellular response to heat
- CMC4 (YMR194C-B), Cmc4p: chromatin immunoprecipitation-chip, cellular response to heat
- ICY1 (YMR195W), Icy1p: chromatin immunoprecipitation-chip, cellular response to heat
- ERG2 (YMR202W), C-8 sterol isomerase ERG2: chromatin immunoprecipitation-chip, cellular response to heat
- ERG12 (YMR208W), mevalonate kinase: chromatin immunoprecipitation-chip, cellular response to heat
- SCJ1 (YMR214W), Scj1p: chromatin immunoprecipitation-chip, cellular response to heat
- ORA1 (YMR226C), oxidoreductase: chromatin immunoprecipitation-chip, cellular response to heat
- CUS1 (YMR240C), U2 snRNP complex subunit CUS1: chromatin immunoprecipitation-chip, cellular response to heat
- COA6 (YMR244C-A), Coa6p: chromatin immunoprecipitation-chip, cellular response to heat
- GAD1 (YMR250W), glutamate decarboxylase GAD1: chromatin immunoprecipitation-chip, cellular response to heat
- HOR7 (YMR251W-A), Hor7p: chromatin immunoprecipitation-chip, cellular response to heat
- YMR262W, putative endodeoxyribonuclease: chromatin immunoprecipitation-chip, cellular response to heat
- YMR272W-B, uncharacterized protein: chromatin immunoprecipitation-chip, cellular response to heat
- DSK2 (YMR276W), ubiquitin domain-containing protein DSK2: chromatin immunoprecipitation-chip, cellular response to heat
- HAS1 (YMR290C), ATP-dependent RNA helicase HAS1: chromatin immunoprecipitation-chip, cellular response to heat
- TDA1 (YMR291W), protein kinase TDA1: chromatin immunoprecipitation-chip, cellular response to heat
- YMR317W, uncharacterized protein: chromatin immunoprecipitation-chip, cellular response to heat
- ADH6 (YMR318C), NADP-dependent alcohol dehydrogenase: chromatin immunoprecipitation-chip, cellular response to heat
- LST8 (YNL006W), TOR complex subunit LST8: chromatin immunoprecipitation-chip, cellular response to heat
- ASI3 (YNL008C), putative ubiquitin-protein ligase ASI3: chromatin immunoprecipitation-chip, cellular response to heat
- YNL011C, uncharacterized protein: chromatin immunoprecipitation-chip, cellular response to heat
- HEF3 (YNL014W), translation elongation factor EF-3: chromatin immunoprecipitation-chip, cellular response to heat
- RCM1 (YNL022C), rRNA (cytosine-C5-)-methyltransferase RCM1: chromatin immunoprecipitation-chip, cellular response to heat
- SAM50 (YNL026W), SAM complex subunit SAM50: chromatin immunoprecipitation-chip, cellular response to heat
- NCE103 (YNL036W), carbonate dehydratase NCE103: chromatin immunoprecipitation-chip, cellular response to heat
- SLM2 (YNL047C), phosphatidylinositol 4,5-bisphosphate-binding protein: chromatin immunoprecipitation-chip, cellular response to heat
- COX5A (YNL052W), cytochrome c oxidase subunit Va: chromatin immunoprecipitation-chip, cellular response to heat
- POR1 (YNL055C), porin POR1: chromatin immunoprecipitation-chip, cellular response to heat
- ARP5 (YNL059C), actin-related protein ARP5: chromatin immunoprecipitation-chip, cellular response to heat
- AQR1 (YNL065W), Aqr1p: chromatin immunoprecipitation-chip, cellular response to heat
- RPL16B (YNL069C), 60S ribosomal protein uL13 RPL16B: chromatin immunoprecipitation-chip, cellular response to heat
- APJ1 (YNL077W), Apj1p: chromatin immunoprecipitation-chip, cellular response to heat
- TPM1 (YNL079C), tropomyosin TPM1: chromatin immunoprecipitation-chip, cellular response to heat
- RHO2 (YNL090W), Rho family GTPase RHO2: chromatin immunoprecipitation-chip, cellular response to heat
- NST1 (YNL091W), Nst1p: chromatin immunoprecipitation-chip, cellular response to heat
- YNL095C, uncharacterized protein: chromatin immunoprecipitation-chip, cellular response to heat
- PHO23 (YNL097C), Pho23p: chromatin immunoprecipitation-chip, cellular response to heat
- PLS1 (YNL097C-B), Pls1p: chromatin immunoprecipitation-chip, cellular response to heat
- RAS2 (YNL098C), Ras family GTPase RAS2: chromatin immunoprecipitation-chip, cellular response to heat
- AVT4 (YNL101W), Avt4p: chromatin immunoprecipitation-chip, cellular response to heat
- MET4 (YNL103W), Met4p: chromatin immunoprecipitation-chip, cellular response to heat
- YAF9 (YNL107W), YEATS domain-containing protein YAF9: chromatin immunoprecipitation-chip, cellular response to heat
- YNL115C, uncharacterized protein: chromatin immunoprecipitation-chip, cellular response to heat
- EAF7 (YNL136W), Eaf7p: chromatin immunoprecipitation-chip, cellular response to heat
- THO2 (YNL139C), Tho2p: chromatin immunoprecipitation-chip, cellular response to heat
- PGA2 (YNL149C), Pga2p: chromatin immunoprecipitation-chip, cellular response to heat
- GIM3 (YNL153C), tubulin-binding prefolding complex subunit GIM3: chromatin immunoprecipitation-chip, cellular response to heat
- RPL42A (YNL162W), 60S ribosomal protein eL42 RPL42A: chromatin immunoprecipitation-chip, cellular response to heat
- FMP41 (YNL168C), Fmp41p: chromatin immunoprecipitation-chip, cellular response to heat
- MRPL22 (YNL177C), mitochondrial 54S ribosomal protein uL22m MRPL22: chromatin immunoprecipitation-chip, cellular response to heat
- GCR2 (YNL199C), Gcr2p: chromatin immunoprecipitation-chip, cellular response to heat
- PSY2 (YNL201C), Psy2p: chromatin immunoprecipitation-chip, cellular response to heat
- ATG4 (YNL223W), cysteine protease ATG4: chromatin immunoprecipitation-chip, cellular response to heat
- CSL4 (YNL232W), exosome non-catalytic core subunit CSL4: chromatin immunoprecipitation-chip, cellular response to heat
- NAR1 (YNL240C), iron-sulfur cluster assembly protein NAR1: chromatin immunoprecipitation-chip, cellular response to heat
- GOR1 (YNL274C), glyoxylate reductase: chromatin immunoprecipitation-chip, cellular response to heat
- MON2 (YNL297C), Mon2p: chromatin immunoprecipitation-chip, cellular response to heat
- RPS19B (YNL302C), 40S ribosomal protein eS19 RPS19B: chromatin immunoprecipitation-chip, cellular response to heat
- BXI1 (YNL305C), Bxi1p: chromatin immunoprecipitation-chip, cellular response to heat
- EGT2 (YNL327W), Egt2p: chromatin immunoprecipitation-chip, cellular response to heat
- YRF1-6 (YNL339C), Y' element ATP-dependent helicase protein 1 copy 6: chromatin immunoprecipitation-chip, cellular response to heat
- ATO2 (YNR002C), putative ammonium permease ATO2: chromatin immunoprecipitation-chip, cellular response to heat
- ATG3 (YNR007C), Atg3p: chromatin immunoprecipitation-chip, cellular response to heat
- NRM1 (YNR009W), Nrm1p: chromatin immunoprecipitation-chip, cellular response to heat
- PRP2 (YNR011C), DEAH-box RNA-dependent ATPase PRP2: chromatin immunoprecipitation-chip, cellular response to heat
- SMM1 (YNR015W), tRNA-dihydrouridine(20) synthase (NAD(+)): chromatin immunoprecipitation-chip, cellular response to heat
- BUD17 (YNR027W), putative pyridoxal kinase BUD17: chromatin immunoprecipitation-chip, cellular response to heat
- PPG1 (YNR032W), putative serine/threonine-protein kinase PPG1: chromatin immunoprecipitation-chip, cellular response to heat
- ABZ1 (YNR033W), 4-amino-4-deoxychorismate synthase: chromatin immunoprecipitation-chip, cellular response to heat
- RSM19 (YNR037C), mitochondrial 37S ribosomal protein uS19m RSM19: chromatin immunoprecipitation-chip, cellular response to heat
- DBP6 (YNR038W), putative ATP-dependent RNA helicase DBP6: chromatin immunoprecipitation-chip, cellular response to heat
- COQ2 (YNR041C), 4-hydroxybenzoate octaprenyltransferase: chromatin immunoprecipitation-chip, cellular response to heat
- TRM112 (YNR046W), RNA methylation protein TRM112: chromatin immunoprecipitation-chip, cellular response to heat
- FPK1 (YNR047W), serine/threonine protein kinase FPK1: chromatin immunoprecipitation-chip, cellular response to heat
- MSO1 (YNR049C), Mso1p: chromatin immunoprecipitation-chip, cellular response to heat
- BIO3 (YNR058W), adenosylmethionine-8-amino-7-oxononanoate transaminase: chromatin immunoprecipitation-chip, cellular response to heat
- YNR064C, epoxide hydrolase: chromatin immunoprecipitation-chip, cellular response to heat
- BSC5 (YNR069C), Bsc5p: chromatin immunoprecipitation-chip, cellular response to heat
- RPB11 (YOL005C), DNA-directed RNA polymerase II core subunit RPB11: chromatin immunoprecipitation-chip, cellular response to heat
- MIM1 (YOL026C), Mim1p: chromatin immunoprecipitation-chip, cellular response to heat
- YAP7 (YOL028C), Yap7p: chromatin immunoprecipitation-chip, cellular response to heat
- YOL038C-A, uncharacterized protein: chromatin immunoprecipitation-chip, cellular response to heat
- PRE6 (YOL038W), proteasome core particle subunit alpha 4: chromatin immunoprecipitation-chip, cellular response to heat
- RPP2A (YOL039W), ribosomal protein P2 RPP2A: chromatin immunoprecipitation-chip, cellular response to heat
- RPS15 (YOL040C), 40S ribosomal protein uS19 RPS15: chromatin immunoprecipitation-chip, cellular response to heat
- SPE2 (YOL052C), adenosylmethionine decarboxylase SPE2: chromatin immunoprecipitation-chip, cellular response to heat
- ARG1 (YOL058W), argininosuccinate synthase: chromatin immunoprecipitation-chip, cellular response to heat
- GPD2 (YOL059W), glycerol-3-phosphate dehydrogenase (NAD(+)) GPD2: chromatin immunoprecipitation-chip, cellular response to heat
- RTG1 (YOL067C), Rtg1p: chromatin immunoprecipitation-chip, cellular response to heat
- HST1 (YOL068C), histone deacetylase HST1: chromatin immunoprecipitation-chip, cellular response to heat
- YOL075C, uncharacterized protein: chromatin immunoprecipitation-chip, cellular response to heat
- IRA2 (YOL081W), Ras GTPase activating protein IRA2: chromatin immunoprecipitation-chip, cellular response to heat
- ADH1 (YOL086C), alcohol dehydrogenase ADH1: chromatin immunoprecipitation-chip, cellular response to heat
- IZH4 (YOL101C), Izh4p: chromatin immunoprecipitation-chip, cellular response to heat
- ZEO1 (YOL109W), Zeo1p: chromatin immunoprecipitation-chip, cellular response to heat
- PTH4 (YOL114C), Pth4p: chromatin immunoprecipitation-chip, cellular response to heat
- MCH4 (YOL119C), Mch4p: chromatin immunoprecipitation-chip, cellular response to heat
- MDH2 (YOL126C), malate dehydrogenase MDH2: chromatin immunoprecipitation-chip, cellular response to heat
- RRP40 (YOL142W), exosome non-catalytic core subunit RRP40: chromatin immunoprecipitation-chip, cellular response to heat
- RIB4 (YOL143C), lumazine synthase RIB4: chromatin immunoprecipitation-chip, cellular response to heat
- HPF1 (YOL155C), mannoprotein: chromatin immunoprecipitation-chip, cellular response to heat
- YOL162W, uncharacterized protein: chromatin immunoprecipitation-chip, cellular response to heat
- BDS1 (YOL164W), sulfuric ester hydrolase: chromatin immunoprecipitation-chip, cellular response to heat
- YOL166W-A, uncharacterized protein: chromatin immunoprecipitation-chip, cellular response to heat
- ALG6 (YOR002W), dolichyl-P-Glc:Man(9)GlcNAc(2)-PP-dolichol alpha-1,3-glucosyltransferase: chromatin immunoprecipitation-chip, cellular response to heat
- AUS1 (YOR011W), ATP-binding cassette sterol transporter AUS1: chromatin immunoprecipitation-chip, cellular response to heat
- AHC1 (YOR023C), Ahc1p: chromatin immunoprecipitation-chip, cellular response to heat
- HST3 (YOR025W), NAD-dependent histone deacetylase HST3: chromatin immunoprecipitation-chip, cellular response to heat
- DFG16 (YOR030W), Dfg16p: chromatin immunoprecipitation-chip, cellular response to heat
- SHE4 (YOR035C), She4p: chromatin immunoprecipitation-chip, cellular response to heat
- TMC1 (YOR052C), Tmc1p: chromatin immunoprecipitation-chip, cellular response to heat
- SLD7 (YOR060C), Sld7p: chromatin immunoprecipitation-chip, cellular response to heat
- YOR062C, uncharacterized protein: chromatin immunoprecipitation-chip, cellular response to heat
- YNG1 (YOR064C), Yng1p: chromatin immunoprecipitation-chip, cellular response to heat
- ALG8 (YOR067C), dolichyl-P-Glc:Glc1Man(9)GlcNAc(2)-PP-dolichol alpha-1,3-glucosyltransferase: chromatin immunoprecipitation-chip, cellular response to heat
- GYP1 (YOR070C), GTPase-activating protein GYP1: chromatin immunoprecipitation-chip, cellular response to heat
- LPX1 (YOR084W), triglyceride lipase: chromatin immunoprecipitation-chip, cellular response to heat
- RPS7A (YOR096W), 40S ribosomal protein eS7 RPS7A: chromatin immunoprecipitation-chip, cellular response to heat
- KTR1 (YOR099W), alpha-1,2-mannosyltransferase KTR1: chromatin immunoprecipitation-chip, cellular response to heat
- AZF1 (YOR113W), Azf1p: chromatin immunoprecipitation-chip, cellular response to heat
- PNO1 (YOR145C), Pno1p: chromatin immunoprecipitation-chip, cellular response to heat
- SEY1 (YOR165W), dynamin-like GTPase SEY1: chromatin immunoprecipitation-chip, cellular response to heat
- HEM15 (YOR176W), ferrochelatase HEM15: chromatin immunoprecipitation-chip, cellular response to heat
- YOR186W, uncharacterized protein: chromatin immunoprecipitation-chip, cellular response to heat
- LIP5 (YOR196C), lipoate synthase: chromatin immunoprecipitation-chip, cellular response to heat
- RPB10 (YOR210W), DNA-directed RNA polymerase core subunit RPB10: chromatin immunoprecipitation-chip, cellular response to heat
- SAS5 (YOR213C), Sas5p: chromatin immunoprecipitation-chip, cellular response to heat
- RPL33B (YOR234C), 60S ribosomal protein eL33 RPL33B: chromatin immunoprecipitation-chip, cellular response to heat
- SSP2 (YOR242C), Ssp2p: chromatin immunoprecipitation-chip, cellular response to heat
- HRK1 (YOR267C), putative serine/threonine protein kinase HRK1: chromatin immunoprecipitation-chip, cellular response to heat
- YOR268C, uncharacterized protein: chromatin immunoprecipitation-chip, cellular response to heat
- FSF1 (YOR271C), Fsf1p: chromatin immunoprecipitation-chip, cellular response to heat
- TPO4 (YOR273C), Tpo4p: chromatin immunoprecipitation-chip, cellular response to heat
- MBF1 (YOR298C-A), multiprotein-bridging factor 1: chromatin immunoprecipitation-chip, cellular response to heat
- RRG7 (YOR305W), Rrg7p: chromatin immunoprecipitation-chip, cellular response to heat
- GNT1 (YOR320C), glucose N-acetyltransferase: chromatin immunoprecipitation-chip, cellular response to heat
- MYO2 (YOR326W), myosin 2: chromatin immunoprecipitation-chip, cellular response to heat
- KRE5 (YOR336W), Kre5p: chromatin immunoprecipitation-chip, cellular response to heat
- CIN1 (YOR349W), Cin1p: chromatin immunoprecipitation-chip, cellular response to heat
- SNX3 (YOR357C), Snx3p: chromatin immunoprecipitation-chip, cellular response to heat
- VTS1 (YOR359W), Vts1p: chromatin immunoprecipitation-chip, cellular response to heat
- YOR394C-A, uncharacterized protein: chromatin immunoprecipitation-chip, cellular response to heat
- ULA1 (YPL003W), Ula1p: chromatin immunoprecipitation-chip, cellular response to heat
- NCR1 (YPL006W), sphingolipid transporter: chromatin immunoprecipitation-chip, cellular response to heat
- MRPS16 (YPL013C), mitochondrial 37S ribosomal protein bS16m MRPS16: chromatin immunoprecipitation-chip, cellular response to heat
- CIP1 (YPL014W), Cip1p: chromatin immunoprecipitation-chip, cellular response to heat
- HST2 (YPL015C), histone deacetylase HST2: chromatin immunoprecipitation-chip, cellular response to heat
- IRC15 (YPL017C), Irc15p: chromatin immunoprecipitation-chip, cellular response to heat
- CTF19 (YPL018W), Ctf19p: chromatin immunoprecipitation-chip, cellular response to heat
- VTC3 (YPL019C), vacuolar transporter chaperone: chromatin immunoprecipitation-chip, cellular response to heat
- RAD1 (YPL022W), ssDNA endodeoxyribonuclease RAD1: chromatin immunoprecipitation-chip, cellular response to heat
- ERG10 (YPL028W), acetyl-CoA C-acetyltransferase: chromatin immunoprecipitation-chip, cellular response to heat
- TRM44 (YPL030W), tRNA (uracil) methyltransferase: chromatin immunoprecipitation-chip, cellular response to heat
- PHO85 (YPL031C), cyclin-dependent serine/threonine-protein kinase PHO85: chromatin immunoprecipitation-chip, cellular response to heat
- EGD1 (YPL037C), Egd1p: chromatin immunoprecipitation-chip, cellular response to heat
- MRX11 (YPL041C), Mrx11p: chromatin immunoprecipitation-chip, cellular response to heat
- CAM1 (YPL048W), translation elongation factor EF1B gamma: chromatin immunoprecipitation-chip, cellular response to heat
- DIG1 (YPL049C), Dig1p: chromatin immunoprecipitation-chip, cellular response to heat
- LCL1 (YPL056C), Lcl1p: chromatin immunoprecipitation-chip, cellular response to heat
- GRX5 (YPL059W), monothiol glutaredoxin GRX5: chromatin immunoprecipitation-chip, cellular response to heat
- YPL068C, uncharacterized protein: chromatin immunoprecipitation-chip, cellular response to heat
- MUK1 (YPL070W), guanine nucleotide exchange factor MUK1: chromatin immunoprecipitation-chip, cellular response to heat
- RPS6A (YPL090C), 40S ribosomal protein eS6 RPS6A: chromatin immunoprecipitation-chip, cellular response to heat
- SEC62 (YPL094C), Sec63 complex subunit SEC62: chromatin immunoprecipitation-chip, cellular response to heat
- MSY1 (YPL097W), tyrosine--tRNA ligase MSY1: chromatin immunoprecipitation-chip, cellular response to heat
- FMP30 (YPL103C), N-acetylphosphatidylethanolamine-hydrolyzing phospholipase D: chromatin immunoprecipitation-chip, cellular response to heat
- DPC25 (YPL107W), Dpc25p: chromatin immunoprecipitation-chip, cellular response to heat
- CAR1 (YPL111W), arginase: chromatin immunoprecipitation-chip, cellular response to heat
- ODC1 (YPL134C), mitochondrial 2-oxodicarboxylate carrier: chromatin immunoprecipitation-chip, cellular response to heat
- ISU1 (YPL135W), iron-binding protein ISU1: chromatin immunoprecipitation-chip, cellular response to heat
- GIP3 (YPL137C), protein phosphatase regulator GIP3: chromatin immunoprecipitation-chip, cellular response to heat
- YPL150W, non-specific serine/threonine protein kinase: chromatin immunoprecipitation-chip, cellular response to heat
- RAD53 (YPL153C), serine/threonine/tyrosine protein kinase RAD53: chromatin immunoprecipitation-chip, cellular response to heat
- CDC60 (YPL160W), leucine--tRNA ligase CDC60: chromatin immunoprecipitation-chip, cellular response to heat
- BEM4 (YPL161C), Bem4p: chromatin immunoprecipitation-chip, cellular response to heat
- ATG29 (YPL166W), Atg29p: chromatin immunoprecipitation-chip, cellular response to heat
- REV3 (YPL167C), DNA-directed DNA polymerase: chromatin immunoprecipitation-chip, cellular response to heat
- OYE3 (YPL171C), NADPH dehydrogenase: chromatin immunoprecipitation-chip, cellular response to heat
- NIP100 (YPL174C), Nip100p: chromatin immunoprecipitation-chip, cellular response to heat
- MF(ALPHA)1 (YPL187W), Mf(Alpha)1p: chromatin immunoprecipitation-chip, cellular response to heat
- PRM3 (YPL192C), pheromone-regulated protein PRM3: chromatin immunoprecipitation-chip, cellular response to heat
- DDC1 (YPL194W), Ddc1p: chromatin immunoprecipitation-chip, cellular response to heat
- CBP3 (YPL215W), Cbp3p: chromatin immunoprecipitation-chip, cellular response to heat
- YPL229W, uncharacterized protein: chromatin immunoprecipitation-chip, cellular response to heat
- SUI3 (YPL237W), translation initiation factor eIF2 subunit beta: chromatin immunoprecipitation-chip, cellular response to heat
- YAR1 (YPL239W), Yar1p: chromatin immunoprecipitation-chip, cellular response to heat
- HSP82 (YPL240C), Hsp90 family chaperone HSP82: chromatin immunoprecipitation-chip, cellular response to heat
- CIN2 (YPL241C), GTPase-activating protein CIN2: chromatin immunoprecipitation-chip, cellular response to heat
- SRP68 (YPL243W), signal recognition particle subunit SRP68: chromatin immunoprecipitation-chip, cellular response to heat
- HUT1 (YPL244C), UDP-galactose transporter HUT1: chromatin immunoprecipitation-chip, cellular response to heat
- RPL36B (YPL249C-A), 60S ribosomal protein eL36 RPL36B: chromatin immunoprecipitation-chip, cellular response to heat
- ATG41 (YPL250C), Atg41p: chromatin immunoprecipitation-chip, cellular response to heat
- HFI1 (YPL254W), Hfi1p: chromatin immunoprecipitation-chip, cellular response to heat
- KEL3 (YPL263C), Kel3p: chromatin immunoprecipitation-chip, cellular response to heat
- YRF1-7 (YPL283C), Y' element ATP-dependent helicase protein 1 copy 7: chromatin immunoprecipitation-chip, cellular response to heat
- RPA135 (YPR010C), DNA-directed RNA polymerase I core subunit RPA135: chromatin immunoprecipitation-chip, cellular response to heat
- EAF3 (YPR023C), Eaf3p: chromatin immunoprecipitation-chip, cellular response to heat
- CSR2 (YPR030W), Csr2p: chromatin immunoprecipitation-chip, cellular response to heat
- SPO24 (YPR036W-A), Spo24p: chromatin immunoprecipitation-chip, cellular response to heat
- TIP41 (YPR040W), Tip41p: chromatin immunoprecipitation-chip, cellular response to heat
- THP3 (YPR045C), Thp3p: chromatin immunoprecipitation-chip, cellular response to heat
- MAK3 (YPR051W), peptide alpha-N-acetyltransferase MAK3: chromatin immunoprecipitation-chip, cellular response to heat
- NHP6A (YPR052C), high-mobility group nucleosome-binding protein: chromatin immunoprecipitation-chip, cellular response to heat
- SMK1 (YPR054W), mitogen-activated protein kinase SMK1: chromatin immunoprecipitation-chip, cellular response to heat
- SEC8 (YPR055W), exocyst subunit SEC8: chromatin immunoprecipitation-chip, cellular response to heat
- JID1 (YPR061C), Jid1p: chromatin immunoprecipitation-chip, cellular response to heat
- FCY1 (YPR062W), cytosine deaminase: chromatin immunoprecipitation-chip, cellular response to heat
- YPR063C, uncharacterized protein: chromatin immunoprecipitation-chip, cellular response to heat
- TKL1 (YPR074C), transketolase TKL1: chromatin immunoprecipitation-chip, cellular response to heat
- DIB1 (YPR082C), U4/U6-U5 snRNP complex subunit DIB1: chromatin immunoprecipitation-chip, cellular response to heat
- MRPL51 (YPR100W), mitochondrial 54S ribosomal protein mL43 MRPL51: chromatin immunoprecipitation-chip, cellular response to heat
- RGC1 (YPR115W), Rgc1p: chromatin immunoprecipitation-chip, cellular response to heat
- SCD6 (YPR129W), Scd6p: chromatin immunoprecipitation-chip, cellular response to heat
- RPS23B (YPR132W), 40S ribosomal protein uS12 RPS23B: chromatin immunoprecipitation-chip, cellular response to heat
- TOM5 (YPR133W-A), Tom5p: chromatin immunoprecipitation-chip, cellular response to heat
- PIN3 (YPR154W), Pin3p: chromatin immunoprecipitation-chip, cellular response to heat
- YPR159C-A, uncharacterized protein: chromatin immunoprecipitation-chip, cellular response to heat
- JIP5 (YPR169W), Jip5p: chromatin immunoprecipitation-chip, cellular response to heat
- HDA3 (YPR179C), Hda3p: chromatin immunoprecipitation-chip, cellular response to heat
- DPM1 (YPR183W), dolichyl-phosphate beta-D-mannosyltransferase: chromatin immunoprecipitation-chip, cellular response to heat
- GDB1 (YPR184W), bifunctional 4-alpha-glucanotransferase/amylo-alpha-1,6-glucosidase: chromatin immunoprecipitation-chip, cellular response to heat
- SKI3 (YPR189W), SKI complex subunit tetratricopeptide repeat protein SKI3: chromatin immunoprecipitation-chip, cellular response to heat
- RPC82 (YPR190C), DNA-directed RNA polymerase III subunit C82: chromatin immunoprecipitation-chip, cellular response to heat

Regulator gene: YDL005C, Med2p
